MNXR112688: 2-oxo-4-hydroxy-5-aminovalerate hydro-lyase (deaminating; 2,5-dioxopentanoate-forming)

Reaction: 2-Oxo-4-hydroxy-5-aminovalerate = NH4(+) + 2,5-dioxopentanoate
Mass and charge balanced.
Compounds:
- 2-Oxo-4-hydroxy-5-aminovalerate (MNXM6731; chebi:1241), C5H9NO4, charge 0, SMILES NC[C@H](O)CC(=O)C(=O)O
- NH4(+) (MNXM729302; chebi:28938), H4N, charge 1, SMILES [H][N+]([H])([H])[H]
- 2,5-dioxopentanoate (MNXM770; chebi:58136), C5H5O4, charge -1, SMILES O=CCCC(=O)C(=O)[O-]

The same reaction in each source database:
- KEGG R09253 (2-oxo-4-hydroxy-5-aminovalerate hydro-lyase (deaminating; 2,5-dioxopentanoate-forming)): 2-Oxo-4-hydroxy-5-aminovalerate <=> 2,5-Dioxopentanoate + Ammonia
- ModelSEED rxn16113 (2-oxo-4-hydroxy-5-aminovalerate hydro-lyase (deaminating; 2,5-dioxopentanoate-forming); 2,5-dioxopentanoate-forming); 2-oxo-4-hydroxy-5-aminovalerate hydro-lyase (deaminating; R09253): 2-Oxo-4-hydroxy-5-aminovalerate = NH3 + 2,5-Dioxopentanoate
